EC 2.4.1.17: glucuronosyltransferase (BRENDA) (part 12 of 18)

Patana, A.S.; Kurkela, M.; Goldman, A.; Finel, M. The human UDP-glucuronosyltransferase: identification of key residues within the nucleotide-sugar binding site (2007), Mol. Pharmacol., 72, 604-611.
Organisms: Homo sapiens
Protein: isozyme UGT1A6
Reaction and mechanism: UDP-alpha-D-glucuronate + acceptor = UDP + acceptor beta-D-glucuronoside (compulsory ordered bi bi mechanism)
Natural substrates and products: UDP-D-glucuronate + acceptor -> UDP + acceptor beta-D-glucuronoside (UDP-glucuronosyltransferases play important roles in the metabolism, detoxification,and clearance of many different xenobiotics, including drugs and endogenous compounds)
Substrates and products: UDP-D-glucuronate + 1-naphthol -> UDP + 1-naphthyl beta-D-glucuronoside; UDP-D-glucuronate + 4-methylumbelliferone -> UDP + 4-methylumbelliferyl beta-D-glucuronoside; UDP-D-glucuronate + acceptor -> UDP + acceptor beta-D-glucuronoside; UDP-D-glucuronate + scopoletin -> UDP + scopoletin beta-D-glucuronoside (substrate binding structure, UGT1A6 residues His371 and Glu379 are directly involved in UDPGA binding but are not the general acid or general base, homology mocelling, overview); UDP-D-glucuronate + umbelliferone -> UDP + umbelliferyl beta-D-glucuronoside
KM: bisubstrate kinetics of wild-type and mutant isozyme UGT1A6; 0.048 mM for 1-naphthol (H379A mutant isozyme UGT1A6); 0.08 mM for scopoletin (wild-type isozyme UGT1A9); 0.083 mM for 1-naphthol (H371A mutant isozyme UGT1A6); 0.17 mM for 4-Methylumbelliferone (wild-type isozyme UGT1A6); 0.29 mM for scopoletin (wild-type isozyme UGT1A6); 0.58 mM for 4-Methylumbelliferone (H379A mutant isozyme UGT1A6); 0.66 mM for 4-Methylumbelliferone (H371A mutant isozyme UGT1A6); 1.64 mM for scopoletin (H369A mutant isozyme UGT1A9); 3.88 mM for scopoletin (H371A mutant isozyme UGT1A6); 7.64 mM for scopoletin (H379A mutant isozyme UGT1A6); 27 mM for 1-naphthol (wild-type isozyme UGT1A6)
Localisation: endoplasmic reticulum membrane
Variants: H369A (site-directed mutagenesis of isozyme UGT1A9, the Km values for scopoletin and UDP-D-glucuronate are increased compared to the wild-type isozyme, the mutant shows impaired cosubstrate binding); H371A (site-directed mutagenesis of isozyme UGT1A6, the Km values for scopoletin and UDP-D-glucuronate are increased by 4 and 11fold, respectively, compared to the wild-type isozyme, the mutant shows severely impaired cosubstrate binding); H377A (site-directed mutagenesis of isozyme UGT1A9, inactive mutant); H379A (site-directed mutagenesis of isozyme UGT1A6, the Km values for scopoletin and UDP-D-glucuronate are increased compared to the wild-type isozyme, the mutant shows severely impaired cosubstrate binding)
Subunits: substrate binding structure, homology mnodelling of wild-type and mutant isozymes UGT1A6 and UGT1A9, overview
Cloning: expression of wild-type and mutant isozymes as C-terminal Histagged fusion proteins in baculovirus-infected insect cells, expression levels, overview
Names used: UDP-glucuronosyltransferase; UGT

Kaivosaari, S.; Toivonen, P.; Hesse, L.M.; Koskinen, M.; Court, M.H.; Finel, M. Nicotine glucuronidation and the human UDP-glucuronosyltransferase UGT2B10 (2007), Mol. Pharmacol., 72, 761-768.
Organisms: Homo sapiens
Protein: UGT1A4 (P22310), UGT2B10 (P36537) (UGT1A4 (P22310): isozyme UGT1A4; isozyme UGT1A4; UGT2B10 (P36537): isozyme UGT2B10; isozyme UGT2B10)
Natural substrates and products: UDP-D-glucuronate + acceptor -> UDP + acceptor beta-D-glucuronoside; UDP-D-glucuronate + cotinine -> UDP + ? (isozyme UGT2B10, cotinine is exclusively glucuronized in liver, no activity in intestinal microsomes); UDP-D-glucuronate + nicotine -> UDP + ? (isozyme UGT2B10, nicotine is mainly glucuronized in liver, very low activity in intestinal microsomes)
Substrates and products: UDP-D-glucuronate + cotinine -> UDP + ? (isozyme UGT1A4); UDP-D-glucuronate + cotinine -> UDP + ? (isozyme UGT2B10); UDP-D-glucuronate + nicotine -> UDP + ? (isozyme UGT1A4); UDP-D-glucuronate + nicotine -> UDP + ? (isozyme UGT2B10)
Metals and ions: Mg2+
KM: isozyme UGT1A4 with substrates nicotine and cotinine in liver and intestine microsomes; isozyme UGT2B10 with substrates nicotine and cotinine in liver and intestine microsomes
Localisation: microsome
Source tissue: liver; liver (isozyme UGT2B10 is exclusively expressed in liver)
pH optimum: 7.4 (assay at)
Temperature optimum: 37 °C (assay at)
Cloning: expression of isozyme UGT1A4 in Spodoptera frugiperda Sf9 cell microsomal membranes, expression analysis, overview; expression of isozyme UGT2B10 in Spodoptera frugiperda Sf9 cell microsomal membranes, expression analysis, overview
Names used: UDP-glucuronosyltransferase; UGT1A4; UGT2B10

Uchaipichat, V.; Galetin, A.; Houston, J.B.; Mackenzie, P.I.; Williams, J.A.; Miners, J.O. Kinetic modeling of the interactions between 4-methylumbelliferone, 1-naphthol, and zidovudine glucuronidation by UDP-glucuronosyltransferase 2B7 (UGT2B7) provides evidence for multiple substrate binding and effector sites (2008), Mol. Pharmacol., 74, 1152-1162.
Organisms: Homo sapiens
Protein: UGT2B7 (P16662)
Substrates and products: kinetic modeling of the interactions between 4-methylumbelliferone, 1-naphthol, and zidovudine glucuronidation by UGT2B7 provides evidence for multiple substrate binding and effector sites, overview; UDP-D-glucuronate + 1-naphthol -> UDP + 1-naphthyl beta-D-glucuronoside; UDP-D-glucuronate + 4-methylumbelliferone -> UDP + 4-methylumbelliferonyl beta-D-glucuronoside; UDP-D-glucuronate + zidovudine -> UDP + zidovudine beta-D-glucuronoside
Metals and ions: Mg2+
KM: kinetic modeling of the interactions between 4-methylumbelliferone, 1-naphthol, and zidovudine glucuronidation by UGT2B7 provides evidence for multiple substrate binding and effector sites, multisite kinetic equilibria models and two-site inhibition model for a substrate exhibiting Michaelis-Menten kinetics, three-site model for heteroactivation, overview
pH optimum: 7.4 (assay at)
Temperature optimum: 37 °C (assay at)
Cloning: stable expression of isozyme UGT2B7 Tyr268 variant in HEK-293 cells
Names used: UDP-glucuronosyltransferase 2B7; UGT2B7

Court, M.H.; Hazarika, S.; Krishnaswamy, S.; Finel, M.; Williams, J.A. Novel polymorphic human UDP-glucuronosyltransferase 2A3: cloning, functional characterization of enzyme variants, comparative tissue expression, and gene induction (2008), Mol. Pharmacol., 74, 744-754.
Organisms: Homo sapiens
Protein: UGT2A3 (Q6UWM9) (isozyme UGT2A3)
Natural substrates and products: UDP-D-glucuronate + acceptor -> UDP + acceptor beta-D-glucuronoside; UDP-D-glucuronate + chenodeoxycholic acid -> UDP + hyodeoxycholic acid 6-O-glucuronoside (isozyme UGT2A3); UDP-D-glucuronate + deoxycholic acid -> UDP + hyodeoxycholic acid 6-O-glucuronoside (isozyme UGT2A3); UDP-D-glucuronate + hyodeoxycholic acid -> UDP + hyodeoxycholic acid 6-O-glucuronoside (isozyme UGT2A3); UDP-D-glucuronate + ursodeoxycholic acid -> UDP + hyodeoxycholic acid 6-O-glucuronoside (isozyme UGT2A3)
Substrates and products: no activity of UGT2A3 with 4-nitrophenol, 4-methylumbelliferone, or any other small phenolic substrate; UDP-D-glucuronate + acceptor -> UDP + acceptor beta-D-glucuronoside (the recombinant isozyme 2A3, expressed in insect cells via baculovirus system, selectively glucuronidates bile acids, particularly hyodeoxycholic acid at the 6-hydroxy position, wide substrate specificity, detailed overview); UDP-D-glucuronate + hyodeoxycholic acid -> UDP + hyodeoxycholic acid 6-O-glucuronoside (recombinant enzyme, expressed in insect cells via baculovirus system, selective glucuronidation; product: product formation depends on the isozyme, overview); UDP-D-glucuronate + hyodeoxycholic acid -> UDP + hyodeoxycholic acid 24-carboxy-glucuronoside (recombinant enzyme, expressed in insect cells via baculovirus system, selective glucuronidation; product: product formation depends on the isozyme, overview); UDP-D-glucuronate + hyodeoxycholic acid -> UDP + hyodeoxycholic acid 3-O-glucuronoside (recombinant enzyme, expressed in insect cells via baculovirus system, selective glucuronidation; product: product formation depends on the isozyme, overview)
Activators (+): rifampicin increases the UGT2A3 mRNA by more than 4.5-fold n LS180 intestinal cells, no or poor induction by dexamethasone or beta-naphthoflavone
KM: 0.044 mM for hyodeoxycholic acid (recombinant genetic variant UGT2A3.2); 0.069 mM for hyodeoxycholic acid (recombinant genetic variant UGT2A3.1)
Localisation: microsome
Source tissue: adipose tissue (expression level is 91% of the expression level in liver); colon (expression level is 78% of the expression level in liver); liver; LS-180 cell (intestinal cell line); isozyme UGT2A3 expression analysis in human tissues, overview; small intestine (expression level is 160% of the expression level in liver)
Variants: T497A (naturally occuring polymorphism, approximately 10% of clones contains a A1489G nucleotide substitution, yielding proteins with a residue 497 alanine in UGT2A3.2 instead of a threonine in UGT2A3.1. The allele frequency of this polymorphism rs13128286 was 0.13 in a European-American population as determined by direct DNA sequencing, UGT2A3 allozymes vary in hyodeoxycholic acid glucuronidation kinetics, overview)
Cloning: gene UGT2A3, located on chromosome 4q13, DNA and amino acid sequence determination and analysis, the UGT2A3 proximal promoter contains putative HNF1alpha, CDX2, PXR, and GR consensus elements, sequence comparisons, expression of UGT2A3 in Spodoptera frugiperda SF21 cells using the baculovirus transfection system
Names used: UDP-glucuronosyltransferase 2A3; UGT2A3

Starlard-Davenport, A.; Lyn-Cook, B.; Radominska-Pandya, A. Identification of UDP-glucuronosyltransferase 1A10 in non-malignant and malignant human breast tissues (2008), Steroids, 73, 611-620.
Organisms: Homo sapiens
Protein: UGT2B10 (P36537) (isozyme UGT2B7; UGT2B10 (P36537): isozyme UGT1A10; isozyme UGT1A10)
Natural substrates and products: UDP-D-glucuronate + 17beta-estradiol -> UDP + 17beta-estradiol 3-O-beta-D-glucuronoside; UDP-D-glucuronate + acceptor -> UDP + acceptor beta-D-glucuronoside; UDP-glucuronate + 4-hydroxy-estrone -> UDP + ? (glucuronidation of 4-hydroxylated estrone is significantly reduced in breast carcinomas compared to healthy)
Substrates and products: UDP-D-glucuronate + 4-hydroxy-estrone -> UDP + ?
Source tissue: breast (identification of isozyme UGT1A10 in non-malignant and malignant human breast tissues, UGT1A10 and UGT2B7 mRNAs are differentially expressed among healthy and malignant specimens, in African American women, UGT1A10 expression is significantly decreased in breast carcinomas in comparison to healthy, while among Caucasian women, overview); breast (UGT1A10 and UGT2B7 mRNAs are differentially expressed among healthy and malignant specimens, in African American women, UGT2B7 is significantly decreased in breast carcinomas in comparison to healthy, overview)
Cloning: isozyme UGT1A10, realtime expression analysis in healthy and malignant breast tissue samples from African American and Caucasian women, overview; isozyme UGT2B7, realtime expression analysis in healthy and malignant breast tissue samples from African American and Caucasian women, overview
Names used: UDP-glucuronosyltransferase 1A10; UGT1A10; UGT2B7

Locuson, C.W.; Tracy, T.S. Comparative modelling of the human UDP-glucuronosyltransferases: insights into structure and mechanism (2007), Xenobiotica, 37, 155-168.
Organisms: Homo sapiens
Reaction and mechanism: UDP-alpha-D-glucuronate + acceptor = UDP + acceptor beta-D-glucuronoside (reaction mechanism, structure-activity relationship, docking of UDP-glucuronic acid to a model of isozyme UGT1A1)
Natural substrates and products: UDP-D-glucuronate + acceptor -> UDP + acceptor beta-D-glucuronoside
Substrates and products: UDP-D-glucuronate + acceptor -> UDP + acceptor beta-D-glucuronoside (UGTs contain a Rossman fold motif predicted to bind the UDP-containing sugar donor substrate)
Localisation: membrane (bound)
Subunits: primary enzyme sequence comparisons and secondary structures of UGT isozymes, domain structures, structure-activity relationship, comparative modelling, overview
Names used: UDP-glucuronosyltransferase; UGT

Jeong, H.; Choi, S.; Song, J.W.; Chen, H.; Fischer, J.H. Regulation of UDP-glucuronosyltransferase (UGT) 1A1 by progesterone and its impact on labetalol elimination (2008), Xenobiotica, 38, 62-75.
Organisms: Homo sapiens
Protein: UGT1A9 (O60656), UGT2B4 (P06133), UGT2B7 (P16662), UGT1A6 (P19224), UGT1A1 (P22309), UGT1A4 (P22310) (UGT1A9 (O60656): isozyme UGT1A9; isozyme UGT1A9; UGT2B4 (P06133): isozyme UGT2B4; isozyme UGT2B4; UGT2B7 (P16662): isozyme UGT2B7; isozyme UGT2B7; UGT1A6 (P19224): isozyme UGT1A6; isozyme UGT1A6; UGT1A1 (P22309): isozyme UGT1A1; isozyme UGT1A1; UGT1A4 (P22310): isozyme UGT1A4; isozyme UGT1A4)
Natural substrates and products: regulation of isozyme UGT1A1 by progesterone and its impact on labetalol elimination, overview; UDP-D-glucuronate + acceptor -> UDP + acceptor beta-D-glucuronoside (UGT isozyme substrate specificity, overview); UDP-D-glucuronate + labetalol -> UDP + ?; UDP-D-glucuronate + labetalol -> UDP + ? (the reaction is catalyzed mainly by isozymes UGT1A1 and UGT2B7, overview); UDP-D-glucuronate + labetalol -> UDP + ? (the reaction is catalyzed mainly by isozymes UGT1A1 and UGT2B7, potential role for progesterone in regulating labetalol elimination by modulating the expression of UGT1A1, leading to enhanced drug metabolism during pregnancy, overview)
Substrates and products: UDP-D-glucuronate + acceptor -> UDP + acceptor beta-D-glucuronoside
Metals and ions: Mg2+
KM: 0.368 mM for labetalol (pH 7.5, 37°C, recombinant isozyme UGT1A9); 0.386 mM for labetalol (pH 7.5, 37°C, recombinant isozyme UGT2B7); 0.956 mM for labetalol (pH 7.5, 37°C, recombinant isozyme UGT1A1)
Localisation: microsome
Source tissue: commercial preparation (recombinant isozyme UGT1A1); commercial preparation (recombinant isozyme UGT2B7); liver
pH optimum: 7.5 (assay at)
Temperature optimum: 37 °C (assay at)
Cloning: effect of female hormones progesterone, oestradiol, oestriol, or oestrone on the promoter activities of relevant UGTs in Hep-G2 cells, real-time reverse transcription-PCR analysis, transcriptional regulation of isozyme UGT1A1, overview; effect of female hormones progesterone, oestradiol, oestriol, or oestrone on the promoter activities of relevant UGTs in HepG2 cells, real-time reverse transcription-PCR analysis, overview; effect of female hormones progesterone, oestradiol, oestriol, or oestrone on the promoter activities of relevant UGTs in HepG2 cells, real-time reverse transcription-PCR analysis, transcriptional regulation of isozyme UGT2B7, overview
Names used: UDP-glucuronosyltransferase 1A1; UGT1A1; UGT1A4; UGT1A6; UGT1A9; UGT2B4; UGT2B7

Nishiyama, T.; Ohnuma, T.; Inoue, Y.; Kishi, T.; Ogura, K.; Hiratsuka, A. UDP-glucuronosyltransferases 1A6 and 1A10 catalyze reduced menadione glucuronidation (2008), Biochem. Biophys. Res. Commun., 371, 247-250.
Organisms: Homo sapiens
Substrates and products: UDP-D-glucuronate + menadiol -> UDP + mendadiol 1-O-beta-D-glucuronoside; UDP-D-glucuronate + menadiol -> UDP + mendadiol 1-O-beta-D-glucuronoside (product: isoform UGT1A6, formation of 1-menadiol glucuronide and 4-menadiol glucuronide in ratio of about 4:1); UDP-D-glucuronate + menadiol -> UDP + mendadiol 4-O-beta-D-glucuronoside (product: isoform UGT1A10, preferential formation of 4-menadiol glucuronoside); UDP-D-glucuronate + menadiol -> UDP + mendadiol 4-O-beta-D-glucuronoside (product: isoform UGT1A6, formation of 1-menadiol glucuronide and 4-menadiol glucuronide in ratio of about 4:1)
Localisation: microsome
Source tissue: jejunum (isoform UGT1A10, preferential formation of 4-menadiol glucuronide); liver (isoform UGT1A10); liver (isoform UGT1A6, preferential formation of 1-menadiol glucuronide); no activity of isoform UGT1A6 in the jejunum
Cloning: isoform UGT1A10, expression in insect cell; isoform UGT1A6, expression in insect cell

Mitra, P.S.; Basu, N.K.; Owens, I.S. Src supports UDP-glucuronosyltransferase-2B7 detoxification of catechol estrogens associated with breast cancer (2009), Biochem. Biophys. Res. Commun., 382, 651-656.
Organisms: Homo sapiens
Protein: isoform UGT2B7
Substrates and products: 17-epiestriol + UDP-glucuronate -> UDP + ?; 4-hydroxyestrone + UDP-glucuronate -> UDP + 4-hydroxyestrone 4-O-glucuronide
Activators (+): Src (overexpression of regular or active Src, but not dominant-negative Src, in UGT2B7-transfected COS-1 cells increases UGT2B7 activity and phospho-Y438-2B7 by 50%. UGT2B7 and regular SrcTK are co-localized in COS-1)
Variants: UGT2B7 mutants at protein kinase C-sites have essentially normal activity; S132A (protein kinase C-site mutant, activity similar to wild-type); S132A/S437A (protein kinase C-site mutant, activity similar to wild-type); S437A (protein kinase C-site mutant, activity similar to wild-type); T123A (protein kinase C-site mutant, activity similar to wild-type); T123A/S132A (protein kinase C-site mutant, activity similar to wild-type); T123A/S132A/S437A (protein kinase C-site mutant, activity similar to wild-type); T123A/S437A (protein kinase C-site mutant, activity similar to wild-type); Y236F (tyrosine kinase-sites mutants, inactive); Y438F (tyrosine kinase-sites mutants, inactive)

Blevins-Primeau, A.S.; Sun, D.; Chen, G.; Sharma, A.K.; Gallagher, C.J.; Amin, S.; Lazarus, P. Functional significance of UDP-glucuronosyltransferase variants in the metabolism of active tamoxifen metabolites (2009), Cancer Res., 69, 1892-1900.
Organisms: Homo sapiens
Substrates and products: tamoxifen + UDP-glucuronate -> UDP + ?; trans-4-hydroxytamoxifen + UDP-glucuronate -> UDP + ?; trans-endoxifen + UDP-glucuronate -> UDP + ?
KM: 0.0037 mM for trans-4-hydroxytamoxifen (isoform UGT2B7, variant 268His, pH 7.4, 37°C); 0.0087 mM for trans-4-hydroxytamoxifen (isoform UGT2B7, variant 268Tyr, pH 7.4, 37°C); 0.013 mM for trans-endoxifen (isoform UGTA10, variant 139Lys, pH 7.4, 37°C); 0.023 mM for trans-4-hydroxytamoxifen (isoform UGT1A8, variant 173Ala/277Cys, pH 7.4, 37°C); 0.04 mM for trans-endoxifen (isoform UGTA10, variant 139Glu, pH 7.4, 37°C); 0.043 mM for trans-4-hydroxytamoxifen (isoform UGT1A8, variant 173Gly/277Cys, pH 7.4, 37°C); 0.052 mM for trans-4-hydroxytamoxifen (isoform UGTA10, variant 139Lys, pH 7.4, 37°C); 0.096 mM for trans-4-hydroxytamoxifen (isoform UGTA10, variant 139Glu, pH 7.4, 37°C); 0.098 mM for trans-endoxifen (isoform UGT1A8, variant 173Ala/277Cys, pH 7.4, 37°C); 0.101 mM for trans-endoxifen (isoform UGT2B7, variant 268His, pH 7.4, 37°C); 0.101 mM for trans-endoxifen (isoform UGT2B7, variant 268Tyr, pH 7.4, 37°C); 0.135 mM for trans-endoxifen (isoform UGT1A8, variant 173Gly/277Cys, pH 7.4, 37°C)
Variants: isoform UGT1A8173Ala/277Tyr variant exhibits no detectable glucuronidation activity against the trans isomers of either 4-hydroxytamoxifen or endoxifen. Little or no difference in tamoxifen glucuronidating activity is observed for the UGT1A8173Gly/277Cys or UGT1A10139Lys variants compared with their wild-type counterparts. For active hepatic UGTs, the UGT2B7268Tyr variant exhibits significant 2- and 5fold decreases in activity against the trans isomers of 4-hydroxytamoxifen and endoxifen, respectively, compared with wild-type UGT2B7268His
Application: pharmacology (isoform UGT1A8173Ala/277Tyr variant exhibits no detectable glucuronidation activity against the trans isomers of either 4-hydroxytamoxifen or endoxifen. Little or no difference in tamoxifen glucuronidating activity is observed for the UGT1A8173Gly/277Cys or UGT1A10139Lys variants compared with their wild-type counterparts. For active hepatic UGTs, the UGT2B7268Tyr variant exhibits significant 2- and 5fold decreases in activity against the trans isomers of 4-hydroxytamoxifen and endoxifen, respectively, compared with wild-type UGT2B7268His. Functional polymorphisms in tamoxifen-metabolizing UGTs, including UGT2B7 and potentially UGT1A8, may be important in interindividual variability in tamoxifen metabolism and response to tamoxifen therapy)

Guo, J.; Liu, A.; Cao, H.; Luo, Y.; Pezzuto, J.M.; van Breemen, R.B. Biotransformation of the chemopreventive agent 2,4,4-trihydroxychalcone (isoliquiritigenin) by UDP-glucuronosyltransferases (2008), Drug Metab. Dispos., 36, 2104-2112.
Organisms: Homo sapiens
Substrates and products: 2',4,4'-trihydroxychalcone + UDP-glucuronate -> UDP + 2',4,4'-trihydroxychalcone 4'-O-glucoside + 2',4,4'-trihydroxychalcone 2'-O-glucoside (i.e. isoliquiritigenin)
KM: 0.00298 mM for 2',4,4'-trihydroxychalcone (isoform UGT1A1, product 2',4,4'-trihydroxychalcone 2'-O-glucoside); 0.00315 mM for 2',4,4'-trihydroxychalcone (isoform UGT1A9, product 2',4,4'-trihydroxychalcone 4'-O-glucoside); 0.0043 mM for 2',4,4'-trihydroxychalcone (isoform UGT1A1, product 2',4,4'-trihydroxychalcone 4'-O-glucoside); 0.0258 mM for 2',4,4'-trihydroxychalcone (isoform UGT1A10, product 2',4,4'-trihydroxychalcone 2'-O-glucoside)
Localisation: microsome
Source tissue: hepatocyte; liver
Application: pharmacology (based on the in vitro determination of a 25.3 min half-life for 2',4,4'-trihydroxychalcone when incubated with human liver microsomes, the intrinsic clearance of isoliquiritigenin was estimated to be 36.4 ml/min/kg)
Names used: UGT1A1; UGT1A10; UGT1A9

Miller, G.P.; Lichti, C.F.; Zielinska, A.K.; Mazur, A.; Bratton, S.M.; Gallus-Zawada, A.; Finel, M.; Moran, J.H.; Radominska-Pandya, A. Identification of hydroxywarfarin binding site in human UDP glucuronosyltransferase 1A10: phenylalanine90 is crucial for the glucuronidation of 6- and 7-hydroxywarfarin but not 8-hydroxywarfarin (2008), Drug Metab. Dispos., 36, 2211-2218.
Organisms: Homo sapiens
Substrates and products: 6-hydroxywarfarin + UDP-glucuronate -> ? + UDP; 7-hydroxywarfarin + UDP-glucuronate -> ? + UDP; 8-hydroxywarfarin + UDP-glucuronate -> ? + UDP
Inhibitors (-): 6-hydroxywarfarin (competitive); 7-hydroxywarfarin (competitive)
Ki: 0.82 mM for 6-hydroxywarfarin (mutant F93A, pH 7.4, 37°C); 1.1 mM for 6-hydroxywarfarin (mutant V92A, pH 7.4, 37°C); 1.1 mM for 7-hydroxywarfarin (mutant V92A, pH 7.4, 37°C)
KM: 0.17 mM for 7-hydroxywarfarin (wild-type, pH 7.4, 37°C); 0.19 mM for 8-hydroxywarfarin (mutant F90A, pH 7.4, 37°C); 0.304 mM for 8-hydroxywarfarin (mutant F93A, pH 7.4, 37°C); 0.39 mM for 8-hydroxywarfarin (wild-type, pH 7.4, 37°C); 0.39 mM for 8-hydroxywarfarin (mutant V92A, pH 7.4, 37°C); 0.48 mM for 6-hydroxywarfarin (wild-type, pH 7.4, 37°C); 0.56 mM for 7-hydroxywarfarin (mutant V92A, pH 7.4, 37°C); 0.7 mM for 6-hydroxywarfarin (mutant V92A, pH 7.4, 37°C); 0.72 mM for 6-hydroxywarfarin (mutant F93A, pH 7.4, 37°C)
Variants: F90A (isoform 1A10, complete loss of activity to substrates 6- and 7-hydroxywarfarin, no change in activity to 8-hydroxywarfarin); F93A (increase in turnover rates for substrates 6- and 7-hydroxywarfarin, substrate inhibition kinetics); V92A (increase in turnover rates for substrates 6- and 7-hydroxywarfarin, substrate inhibition kinetics)
Names used: 1A10

Mazur, A.; Lichti, C.F.; Prather, P.L.; Zielinska, A.K.; Bratton, S.M.; Gallus-Zawada, A.; Finel, M.; Miller, G.P.; Radominska-Pandya, A.; Moran, J.H. Characterization of human hepatic and extrahepatic UDP-glucuronosyltransferase enzymes involved in the metabolism of classic cannabinoids (2009), Drug Metab. Dispos., 37, 1496-1504.
Organisms: Homo sapiens
Substrates and products: (+-)-11-hydroxy-DELTA9-tetrahydrocannabinol + UDP-glucuronate -> ? + UDP (substrate for isoforms UGT1A9 and UGT1A10); (-)-11-nor-9-carboxy-DELTA9-tetrahydrocannabinol + UDP-glucuronate -> ? + UDP (substrate for isoforms UGT1A1 and UGT1A3, no substrate for UGT1A9 and UGT1A10); cannabinol + UDP-glucuronate -> ? + UDP (substrate for hepatic isoform UGT1A9 and extrahepatic UGT1A7, UGT1A8, and UGT1A10)
KM: 0.0034 mM for cannabinol (isoform UGT1A9, pH 7.4, 37°C); 0.0073 mM for (+-)-11-hydroxy-DELTA9-tetrahydrocannabinol (isoform UGT1A9, pH 7.4, 37°C); 0.019 mM for cannabinol (isoform UGT1A7, pH 7.4, 37°C); 0.044 mM for cannabinol (isoform UGT1A8, pH 7.4, 37°C); 0.059 mM for cannabinol (isoform UGT1A10, pH 7.4, 37°C); 0.068 mM for (-)-11-nor-9-carboxy-DELTA9-tetrahydrocannabinol (isoform UGT1A3, pH 7.4, 37°C); 0.072 mM for (+-)-11-hydroxy-DELTA9-tetrahydrocannabinol (isoform UGT1A10, pH 7.4, 37°C); 0.17 mM for (-)-11-nor-9-carboxy-DELTA9-tetrahydrocannabinol (isoform UGT1A1, pH 7.4, 37°C)
Source tissue: liver
Cloning: expression in baculovirus-infected insect cells

Kerdpin, O.; Mackenzie, P.I.; Bowalgaha, K.; Finel, M.; Miners, J.O. Influence of N-terminal domain histidine and proline residues on the substrate selectivities of human UDP-glucuronosyltransferase 1A1, 1A6, 1A9, 2B7, and 2B10 (2009), Drug Metab. Dispos., 37, 1948-1955.
Organisms: Homo sapiens
Substrates and products: (S)-naproxen + UDP-alpha-D-glucuronate -> UDP + beta-D-glucuronosyl (S)-naproxen; 1-naphthol + UDP-glucuronate -> UDP + naphth-1-yl-beta-D-glucuronide; 4-methylumbeliferone + UDP-glucuronate -> 4-methylumbelliferyl-7-O-beta-D-glucuronide; lamotrigine + UDP-glucuronate -> UDP + ?; trifluoperazine + UDP-glucuronate -> UDP + ? (substrate for isoform UGT1A4 and isoform UGT1A1 mutant H39P)
KM: 0.044 mM for Trifluoperazine (isoform UGT1A4); 0.305 mM for Trifluoperazine (isoform UGT1A1 mutant H39P); 0.774 mM for lamotrigine (isoform UGT1A1 mutant H39P); 1.579 mM for lamotrigine (isoform UGT1A4); 3.812 mM for lamotrigine (isoform UGT1A9 mutant H37P)
Variants: H37P (isoform UGT1A9, mutant lacks the ability to metabolize 4-methylumbeliferone, 1-naphthol, and naproxen); H38P (isoform UGT1A6, mutant lacks the ability to metabolize 4-methylumbeliferone, 1-naphthol, and naproxen); H39P (isoform UGT1A1, mutant lacks the ability to metabolize 4-methylumbeliferone, 1-naphthol, and naproxen)
Cloning: expression in HEK-293 cell
Names used: UGT1A4

Ohno, S.; Nakajin, S. Determination of mRNA expression of human UDP-glucuronosyltransferases and application for localization in various human tissues by real-time reverse transcriptase-polymerase chain reaction (2009), Drug Metab. Dispos., 37, 32-40.
Organisms: Homo sapiens
Protein: UGT2B11 (O75310)
Source tissue: esophagus (isoform UGT1A7); liver (high expression of isoforms UGT2B4 and UGT2B15); small intestine (isoforms UGT1A8 and UGT1A10)

Benoit-Biancamano, M.O.; Connelly, J.; Villeneuve, L.; Caron, P.; Guillemette, C. Deferiprone glucuronidation by human tissues and recombinant UDP glucuronosyltransferase 1A6: an in vitro investigation of genetic and splice variants (2009), Drug Metab. Dispos., 37, 322-329.
Organisms: Homo sapiens
Protein: isoform UGT1A6
Substrates and products: 4-nitrophenol + UDP-glucuronate -> 4-nitrophenyl beta-D-glucuronide + UDP; deferiprone + UDP-glucuronate -> deferiprone 3-O-glucuronide + UDP; serotonin + UDP-glucuronate -> UDP + 3-(2-aminoethyl)-1H-indol-5-yl beta-D-glucuronide
Inhibitors (-): 4-nitrophenol (competitive)
Ki: 23.4 mM for 4-nitrophenol (pH 7.5, 37°C, genetic variant UGT1A6*1); 51.2 mM for 4-nitrophenol (pH 7.5, 37°C, genetic variant UGT1A6*1, co-expression of splice variants i1 and i2)
KM: 0.73 mM for 4-nitrophenol (pH 7.5, 37°C, genetic variant UGT1A6*1, co-expression of splice variants i1 and i2); 0.77 mM for 4-nitrophenol (pH 7.5, 37°C, genetic variant UGT1A6*1); 7.4 mM for deferiprone (pH 7.5, 37°C, genetic variant UGT1A6*3); 8.2 mM for deferiprone (pH 7.5, 37°C, genetic variant UGT1A6*2); 8.2 mM for deferiprone (pH 7.5, 37°C, genetic variant UGT1A6*4); 8.2 mM for deferiprone (pH 7.5, 37°C, genetic variant UGT1A6*5); 9.8 mM for serotonin (pH 7.5, 37°C, genetic variant UGT1A6*1); 9.9 mM for serotonin (pH 7.5, 37°C, genetic variant UGT1A6*1, co-expression of splice variants i1 and i2); 10 mM for deferiprone (pH 7.5, 37°C, genetic variant UGT1A6*1); 19.3 mM for deferiprone (pH 7.5, 37°C, genetic variant UGT1A6*1, co-expression of splice variants i1 and i2)
Localisation: microsome
Source tissue: ileum; jejunum; kidney; liver
Variants: genetic variants UGT1A6*2 with residues A7A181S184, UGT1A6*3 with residue A7, UGT1A6*4 with residues A7S184, and UGT1A6*5 with resiude A181 show Km values similar to reference variant UGT1A6*1, but their Vmax values are reduced by 25% to 70%
Application: medicine (the UGT1A6 splice variant isoform 2, detected in the liver and kidney, has no transferase activity for deferiprone. When UGT1A6_i2 is coexpressed with the classic UGT1A6_i1 isoform, velocity is reduced for deferiprone but remains similar for 4-nitrophenol or serotonin glucuronidation)

Sten, T.; Bichlmaier, I.; Kuuranne, T.; Leinonen, A.; Yli-Kauhaluoma, J.; Finel, M. UDP-glucuronosyltransferases (UGTs) 2B7 and UGT2B17 display converse specificity in testosterone and epitestosterone glucuronidation, whereas UGT2A1 conjugates both androgens similarly (2009), Drug Metab. Dispos., 37, 417-423.
Organisms: Homo sapiens
Protein: male athletes
Substrates and products: epitestosterone + UDP-glucuronate -> UDP + epitestosterone 17-O-glucuronide (epitestosterone glucuronidation is catalyzed mainly by UGT2B7. No substrate for isoform UGT2B17, but it binds epitestosterone with affinity similar to that of testosterone. Isoform UGT2A1 catalyzes the glucuronidation of both steroids at considerable rates and similar kinetics); testosterone + UDP-glucuronate -> UDP + testosterone 17-O-glucuronide (isoform UGT2B17 is the most active enzyme in testosterone glucuronidation. Isoform UGT2A1, an extrahepatic enzyme that is expressed mainly in the nasal epithelium, catalyzes the glucuronidation of both steroids at considerable rates and similar kinetics)
KM: 0.0017 mM for Epitestosterone (isoform UGT2B7, pH 7.4, 37°C); 0.01 mM for testosterone (isoform UGT2B17, pH 7.4, 37°C); 0.0116 mM for Epitestosterone (isoform UGT2A1, pH 7.4, 37°C); 0.0387 mM for testosterone (isoform UGT2A1, pH 7.4, 37°C)
Source tissue: epithelium (nasal epithelium, isoform UGT2A1); urine
Application: medicine (some male athletes have testosterone to epitestosterone values greater than the accepted threshold value 4.0, even without testosterone abuse. The main reason for such false-positive results in doping tests is a low epitestosterone glucuronide concentration but not a high level of testosterone glucuronide)

Itaeaho, K.; Court, M.H.; Uutela, P.; Kostiainen, R.; Radominska-Pandya, A.; Finel, M. Dopamine is a low-affinity and high-specificity substrate for the human UDP-glucuronosyltransferase 1A10 (2009), Drug Metab. Dispos., 37, 768-775.
Organisms: Homo sapiens
Protein: isoform UGT1A10
Substrates and products: UDP-alpha-D-glucuronate + dopamine -> UDP + dopamine 3-O-beta-D-glucopyranosiduronic acid (substrate for isoform UGT1A10, no substrate for all other UGT enzymes tested); UDP-alpha-D-glucuronate + dopamine -> UDP + dopamine 4-O-beta-D-glucopyranosiduronic acid (product: substrate for isoform UGT1A10, no substrate for all other UGT enzymes tested)
KM: 1.89 mM for dopamine (formation of dopamine-4-O-glucuronide, mutant F90A); 1.95 mM for dopamine (formation of dopamine-4-O-glucuronide, wild-type); 1.99 mM for dopamine (formation of dopamine-3-O-glucuronide, mutant F90A); 2.19 mM for dopamine (formation of dopamine-3-O-glucuronide, wild-type); 2.31 mM for dopamine (formation of dopamine-3-O-glucuronide, mutant F90L); 2.59 mM for dopamine (formation of dopamine-4-O-glucuronide, mutant F90L); 2.63 mM for dopamine (formation of dopamine-4-O-glucuronide, mutant F93A); 2.67 mM for dopamine (formation of dopamine-3-O-glucuronide, mutant F93L); 2.91 mM for dopamine (formation of dopamine-3-O-glucuronide, mutant F93A); 3.11 mM for dopamine (formation of dopamine-4-O-glucuronide, mutant F93L)
Localisation: microsome
Source tissue: adipose tissue (main expression in small intestine, colon, and adipose tissue); colon (main expression in small intestine, colon, and adipose tissue); liver (low expression, activity in intestinal microsomes is markedly higher than in liver microsomes); no expression in brain; small intestine (main expression in small intestine, colon, and adipose tissue. Activity in intestinal microsomes is markedly higher than in liver microsomes); stomach (low expression); testis (low expression); trachea (low expression)
Variants: F90A (mutation in isoform 1A10, decrease in dopamine glucuronidation, no decrease in substrate affinity); F90L (mutation in isoform 1A10, decrease in dopamine glucuronidation, no decrease in substrate affinity); F93A (mutation in isoform 1A10, decrease in dopamine glucuronidation, no decrease in substrate affinity); F93L (mutation in isoform 1A10, decrease in dopamine glucuronidation, no decrease in substrate affinity. Mutant conjugates dopamine at the 4-hydroxyl postion 4 times more efficiently than at the 3-OH position)